NorR regulon
Shewanella pealeana ATCC 700345, RegPrecise 3

Biological process: Nitrosative stress response
Effector: Nitric oxide
Regulator family: Fis
Regulator locus tag: Spea_3444
Regulog: NorR - Shewanellaceae
Regulator type: Transcription factor
Regulation mode: activator (repressor)
Size: 3 genes in 2 operons
Method: comparative genomics reconstruction; positions are relative to the first gene's start codon

Regulated operons:
- norV-norW. Sites: TATAGTCGTTTGGTCACTG at -237 (score 4); AGGTGTCTTATTGACAGCT at -188 (score 4.6); ATATGTCACTTTGACATTT at -169 (score 4.3); CGCTATCAAAAAGACAGTG at -145 (score 3.8). Genes: norV (Spea_3652): Anaerobic nitric oxide reductase flavorubredoxin; norW (Spea_3651): Nitric oxide reductase FlRd-NAD(+) reductase (EC 1.18.1.-).
- norR. Sites: AAGTGTAAAATTGACATTG at -154 (score 4.7); TACTGTTAAAAAGACACAC at -119 (score 4.1). Genes: norR (Spea_3444): anaerobic nitric oxide reductase transcription regulator, Fis family.
